mustn1a (ZFIN:ZDB-GENE-111129-3)
Organism: Danio rerio
Type: Gene Ontology causal activity model

Annotated activities:
- mustn1a acts causally upstream of or within cilium assembly [PMID 25139857]
- mustn1a acts causally upstream of or within cilium organization [PMID 25139857]
Other statements:
- mustn1a (located in nucleus) [PMID 25139857]